Curated chemical-gene interactions, Comparative Toxicogenomics Database
Organism: Caenorhabditis elegans

Effects on cell and tissue processes:
- [Rotenone affects amino acid biosynthetic process] which results in increased abundance of the compound, in Body Regions (PMID 33188857)

Compound: Alanine (MeSH D000409)
